# progesterone receptor
KEGG ortholog K08556
Symbol: PGR, NR3C3

Pathways:
Oocyte meiosis (map04114)
Progesterone-mediated oocyte maturation (map04914)
Estrogen signaling pathway (map04915)
Chemical carcinogenesis - receptor activation (map05207)
Breast cancer (map05224)

Diseases:
Breast cancer (H00031)

Functional classification:
KEGG Orthology (KO) > Brite Hierarchies > Protein families: genetic information processing > Transcription factors
KEGG Orthology (KO) > Brite Hierarchies > Protein families: signaling and cellular processes > Nuclear receptors
Transcription factors > Eukaryotic type > Zinc finger > Cys4 estrogen receptor-like
Nuclear receptors > 3. Estrogen like > 3C. 3-Ketosteroid receptor

Genes in model organisms:
Homo sapiens (human): PGR
Mus musculus (house mouse): Pgr
Rattus norvegicus (rat): Pgr
Danio rerio (zebrafish): pgr

References:
Misrahi M et al. Complete amino acid sequence of the human progesterone receptor deduced from cloned cDNA. Biochem Biophys Res Commun 143:740-8 (1987) PMID:3551956
